Organism: Homo sapiens
Source: CORUM
Purification: coimmunoprecipitation
Reference: PMID 16079794

Subunits (10):
- ZNF516 (zinc finger protein 516): Zinc finger protein 516
- ZNF217 (zinc finger protein 217): Zinc finger protein 217
- HMG20B (high mobility group 20B): SWI/SNF-related matrix-associated actin-dependent regulator of chromatin subfamily E member 1-related
- HDAC1 (histone deacetylase 1): Histone deacetylase 1
- RCOR1 (REST corepressor 1): REST corepressor 1
- ZMYM2 (zinc finger MYM-type containing 2): Zinc finger MYM-type protein 2
- KDM1A (lysine demethylase 1A): Lysine-specific histone demethylase 1A
- HDAC2 (histone deacetylase 2): Histone deacetylase 2
- GSE1 (Gse1 coiled-coil protein): Genetic suppressor element 1
- PHF21A (PHD finger protein 21A): PHD finger protein 21A

Complex: BHC110 complex
The BHC110 complex performs demethylation of histone H3 lysine 4 (H3K4). The related BHC complex (CORUM ID 636) is recruited by a neuronal silencer, REST (RE1-silencing transcription factor), and mediates the repression of REST-responsive genes. Depletion of the CoREST (RCOR1) subunit of the BHC110 complex and the BHC complex results in de-repression of REST-responsive gene expression and increased methylation of H3K4.
Functions: nucleus; DNA topological change; protein acetylation; protein deacetylation; protein methylation; protein hydroxylation
